LRP10, low density lipoprotein receptor-related protein 10 (Homo sapiens)
============================================================

Lipid-related gene in the LIPID MAPS Proteome Database (LMP006328). Gene ID 26020. UniProt Q7Z4F1.

Synonyms: LRP9; MST087
Alternate names: low-density lipoprotein receptor-related protein 10; LRP-10
Map Location: 14q11.2
Function: Probable receptor, which is involved in the internalization of lipophilic molecules and/or signal transduction. May be involved in the uptake of lipoprotein APOE in liver (By similarity).
Similarity: Belongs to the LDLR family.
Similarity: Contains 2 CUB domains. {ECO
Similarity: Contains 4 LDL-receptor class A domains.
Subcellular Location: Membrane ; Single-pass type I membrane protein . Membrane, coated pit .
Tissue Specificity: Expressed in blood leukocyte, lung, placenta, small intestine, liver, kidney, spleen, thymus, colon, skeletal muscle and heart.
Reactome pathways: Diseases associated with visual transduction; Retinoid metabolism and transport; Signal Transduction; Visual phototransduction
GO process: endocytosis (IEA)
GO component: coated pit (IEA); integral component of membrane (IEA); membrane (IDA)
Domains: CUB domain; Low-density lipoprotein (LDL) receptor class A repeat; Low-density lipoprotein (LDL) receptor class A, conserved site